Espl1 (MGI:MGI:2146156)
GO-CAM causal activity model. Organism: Mus musculus.

Annotated activities:
- Espl1 has cysteine-type peptidase activity [PMID 23975099]
- Espl1 acts causally upstream of or within homologous chromosome segregation [PMID 14561405]
- Espl1 acts causally upstream of or within meiotic spindle organization [PMID 14561405]
- Espl1 acts causally upstream of or within mitotic cell cycle [PMID 23975099]
- Espl1 acts causally upstream of or within mitotic sister chromatid segregation (occurs in liver; occurs in hepatocyte) [PMID 16533945]
- Espl1 acts causally upstream of or within chromosome segregation (occurs in fibroblast) [PMID 16533945]
- Espl1 acts causally upstream of or within meiosis I [PMID 14561405]
- Espl1 has peptidase activity; input Rec8 [PMID 19625504]